MNXR176615: [histone-H3]-lysine-36 demethylase

Reaction: 2 formaldehyde + 2 CO2 + 2 succinate + Protein-L-lysine = 2 2-oxoglutarate + Protein N6,N6-dimethyl-L-lysine + 2 O2
Not balanced or not checked.
Compounds:
- formaldehyde (MNXM1364673; chebi:16842), CH2O, charge 0, SMILES [H]C([H])=O
- CO2 (MNXM13; chebi:16526), CO2, charge 0, SMILES O=C=O
- succinate (MNXM25; chebi:30031), C4H4O4, charge -2, SMILES O=C([O-])CCC(=O)[O-]
- Protein-L-lysine (MNXM680858; seedM:cpd27940), C6H14N2O*2, charge 2, SMILES [*][NH2+][C@@H](CCCC[NH3+])C([*])=O
- 2-oxoglutarate (MNXM1368744; chebi:16810), C5H4O5, charge -2, SMILES O=C([O-])CCC(=O)C(=O)[O-]
- Protein N6,N6-dimethyl-L-lysine (MNXM4089; chebi:8552), C9H17N3O2*2, charge 0, SMILES [*]NC(=O)[C@H](CCCCN(C)C)NC([*])=O
- O2 (MNXM735438; chebi:15379), O2, charge 0, SMILES O=O
EC numbers: 1.14.11.27 ([histone H3]-dimethyl-L-lysine(36) demethylase)

The same reaction in each source database:
- ModelSEED rxn23450 ([histone-H3]-lysine-36 demethylase; RXN-13186.c): 2 O2 + 2 2-Oxoglutarate + Protein N6,N6-dimethyl-L-lysine = 2 CO2 + 2 Succinate + 2 Formaldehyde + Protein-L-lysine
